zraSR
Escherichia coli K-12 MG1655, RegulonDB 14.5

Location: 4201926-4204645, forward strand
Promoter sequences: the transcription start is the capital letter

Genes in order:
1. zraS (b4003): sensor histidine kinase ZraS
2. zraR (b4004): DNA-binding transcriptional activator ZraR

Transcription units:
- zraS, zraR, from promoter zraSp (sigma54), start -21 from zraS, sequence tgtgttacagcgcagggtaagcgctgataaaagatggcatgatttctgctgtcagaaaggGatgagcaggcaaagaagaag; activated by ZraR-phosphorylated, CRP-cyclic-AMP. Weak evidence, PMID 2666400.
